citrate (Re)-synthase
EC 2.3.3.3
Class: Transferases > Acyltransferases > Acyl groups converted into alkyl groups on transfer
Systematic name: acetyl-CoA:oxaloacetate C-acetyltransferase [thioester-hydrolysing, (pro-R)-carboxymethyl-forming]
Also called: (R)-citrate synthase; Re-citrate-synthase; citrate oxaloacetate-lyase [(pro-3R)-CH2COO-->acetyl-CoA]

Reaction
- acetyl-CoA + H2O + oxaloacetate = citrate + CoA

Reactions in KEGG
- Citrate + CoA <=> Acetyl-CoA + H2O + Oxaloacetate (R00351)

Substrates
- acetyl-CoA; H2O; oxaloacetate

Products
- citrate; CoA

Pathways
- Citrate cycle (TCA cycle) (map00020)
- Metabolic pathways (map01100)
- Biosynthesis of secondary metabolites (map01110)
- Microbial metabolism in diverse environments (map01120)

Comment
- This enzyme is inactivated by oxygen and is found in some anaerobes. Its stereospecificity is opposite to that of EC 2.3.3.1, citrate (Si)-synthase.

Orthologs
- citrate (Re)-synthase (K05942)

History
- EC 2.3.3.3 created 1972 as EC 4.1.3.28, transferred 2002 to EC 2.3.3.3

References
- Dittbrenner S et al. The stereospecificity of the (R)-citrates synthase in the presence of p-chloromercuribenzoate. Biochem Biophys Res Commun 36:802-8 (1969) PMID:5808294
- Gottschalk G. Partial purification and some properties of the (R)-citrate synthase from Clostridium acidi-urici. Eur J Biochem 7:301-6 (1969) PMID:4974734
- Gottschalk G and Barker HA. Synthesis of glutamate and citrate by Clostridium kluyveri. A new type of citrate synthase. Biochemistry 5:1125-33 (1966) PMID:5958189
